menatetrenone
organism not stated, Comparative Toxicogenomics Database, MeSH C030814

Menatetrenone results in increased expression of:
- CYP3A4 (PMID 21561094)
